Organism: Arabidopsis thaliana
Source: PlantGSEA

Genes (69):
ALDH2B4, ALDH2B7, ALDH3I1, ALDH7B4, AT1G18270, AT3G03330, AT4G00520, AT4G16800, BT2, CYP705A2, CYP705A3, CYP71A12, CYP71A14, CYP71A15, CYP71A16, CYP71A18, CYP71A19, CYP71A20, CYP71B10, CYP71B11, CYP71B12, CYP71B13, CYP71B14, CYP71B16, CYP71B17,
CYP71B19, CYP71B21, CYP71B22, CYP71B23, CYP71B24, CYP71B25, CYP71B26, CYP71B28, CYP71B29, CYP71B3, CYP71B30P, CYP71B31, CYP71B34, CYP71B35, CYP71B36, CYP71B38, CYP71B4, CYP71B5, CYP76G1, CYP77A4, CYP77A9, CYP77B1, CYP78A5, CYP78A7, CYP78A8,
CYP81D1, CYP81D2, CYP81D3, CYP81D4, CYP81D5, CYP81D8, CYP81F2, CYP81F3, CYP81F4, CYP81H1, CYP82C4, CYP86A1, CYP86A4, CYP86B1, CYP91A2, CYP94D2, CYP96A4, ECHIA, PAD3

Gene set: KEGG_LIMONENE_AND_PINENE_DEGRADATION
Limonene and pinene degradation
Collection: other
